Organism: Homo sapiens

Regulation collected from pathway and interaction resources:
ESR1 (Estrogen receptor) induces transcription of [this gene product] [DoRothEA-A, HTRIdb, PAZAR, ReMap, TRRUST, DoRothEA confidence A; PMID 18414489, 21901488]
E2F4 (Transcription factor E2F4) regulates transcription of [this gene product] [HTRIdb; PMID 17531812]
FOXA1 (Hepatocyte nuclear factor 3-alpha) regulates transcription of [this gene product] [ENCODE-proximal, HOCOMOCO, JASPAR, PAZAR, ReMap, DoRothEA confidence B; PMID 21572391]
FOXP3 (Forkhead box protein P3) regulates transcription of [this gene product] [HTRIdb; PMID 20554955]
NR1I2 (Nuclear receptor subfamily 1 group I member 2) induces transcription of [this gene product] [HTRI, HTRIdb, DoRothEA confidence D; PMID 19129222]
STAT1 (Signal transducer and activator of transcription 1-alpha/beta) regulates transcription of [this gene product] [JASPAR, PAZAR, ReMap, DoRothEA confidence B; PMID 17558387]
hsa-miR-1-3p targets the mRNA of [this gene product] [miR2Disease, miRDeathDB, miRTarBase, miRecords, ncRDeathDB; PMID 18818206, 18593903]
hsa-miR-34a targets the mRNA of [this gene product] [miRTarBase; PMID 20598588, 21460242]
hsa-miR-1-5p targets the mRNA of [this gene product] [ncRDeathDB; PMID 18593903]
hsa-miR-107 targets the mRNA of [this gene product] [miRTarBase; PMID 34234100]
hsa-miR-122a;hsa-miR-122 targets the mRNA of [this gene product] [miRTarBase; PMID 19296470]
hsa-miR-183* targets the mRNA of [this gene product] [miRTarBase; PMID 33139493]
hsa-miR-19a targets the mRNA of [this gene product] [miRTarBase; PMID 26367773]
hsa-miR-33a-5p targets the mRNA of [this gene product] [miRTarBase; PMID 32996692]
hsa-miR-577 targets the mRNA of [this gene product] [miRTarBase; PMID 32874129]
hsa-miR-802 targets the mRNA of [this gene product] [miRTarBase; PMID 35783017]
hsa-miR-9 targets the mRNA of [this gene product] [miRTarBase; PMID 24436148]
Binding partners, no direction known: CTBP1 [HPRD, SPIKE; PMID 14701752]; [this gene product] [HINT, HPRD, IntAct; PMID 25853299, 26647308, 12692134, 14701752]; FOXP2 [BioGRID, HINT, HPRD, IntAct, SPIKE; PMID 27224915, 19907493, 24893771, 25027557, 25853299, 26647308, 33961781, 14701752]; FOXP4 [HPRD, IntAct, SPIKE; PMID 14701752, 25027557]; ZMYM2 [BioGRID, HINT; PMID 32891193, 29365100]

Intercellular roles and location: intracellular

Target: FOXP1
Identifier: Q9H334
Protein name: Forkhead box protein P1